Text mining of the figure suggests these Homo sapiens genes: KPNA2, MYC, AKT1, AKT2, AKT3, SNAI1, GSK3B, ITK, SLC22A3

Caption: Scheme of the c-Myc-mediated KPNA2-induced epithelial-to-mesenchymal transition (EMT) in EOC cells. KPNA2 induces EMT, which subsequently contributes to invasion by EOC cells. In addition, KPNA2 also transports c-Myc into the nucleus and triggers the Akt/GSK-3β/Snail pathway, which is required for KPNA2-induced EMT.
Paper: KPNA2 promotes migration and invasion in epithelial ovarian cancer cells by inducing epithelial-mesenchymal transition via Akt/GSK-3β/Snail activation. Long Huang, et al. J Cancer. 2018;9(1):157-165. PMC5743723, F5
Pathway figure: Scheme of the c-Myc-mediated KPNA2-induced epithelial-to-mesenchymal transition (EMT) in EOC cells
